Acrolein (part 8 of 29)
Homo sapiens, Comparative Toxicogenomics Database, MeSH D000171

- [Acrolein co-treated with methacrylaldehyde co-treated with alpha-pinene co-treated with Ozone] results in decreased expression of DUS4L mRNA (PMID 32699268)
- [Air Pollutants results in increased abundance of [Acrolein co-treated with methacrylaldehyde co-treated with alpha-pinene co-treated with Ozone]] which results in decreased expression of DUS4L mRNA (PMID 32699268)
- [Acrolein co-treated with methacrylaldehyde co-treated with alpha-pinene co-treated with Ozone] results in decreased expression of DUSP2 mRNA (PMID 32699268)
- [Air Pollutants results in increased abundance of [Acrolein co-treated with methacrylaldehyde co-treated with alpha-pinene co-treated with Ozone]] which results in decreased expression of DUSP2 mRNA (PMID 32699268)
- [Acrolein co-treated with methacrylaldehyde co-treated with alpha-pinene co-treated with Ozone] results in decreased expression of DUSP7 mRNA (PMID 32699268)
- [Air Pollutants results in increased abundance of [Acrolein co-treated with methacrylaldehyde co-treated with alpha-pinene co-treated with Ozone]] which results in decreased expression of DUSP7 mRNA (PMID 32699268)
- [Acrolein co-treated with methacrylaldehyde co-treated with alpha-pinene co-treated with Ozone] results in increased oxidation of DVL2 mRNA (PMID 32699268)
- [Air Pollutants results in increased abundance of [Acrolein co-treated with methacrylaldehyde co-treated with alpha-pinene co-treated with Ozone]] which results in increased oxidation of DVL2 mRNA (PMID 32699268)
- [Acrolein co-treated with methacrylaldehyde co-treated with alpha-pinene co-treated with Ozone] affects the expression of and affects the oxidation of DYNC1H1 mRNA (PMID 32699268)
- [Air Pollutants results in increased abundance of [Acrolein co-treated with methacrylaldehyde co-treated with alpha-pinene co-treated with Ozone]] which affects the expression of and affects the oxidation of DYNC1H1 mRNA (PMID 32699268)
- [Acrolein co-treated with methacrylaldehyde co-treated with alpha-pinene co-treated with Ozone] results in increased oxidation of DYNC1I2 mRNA (PMID 32699268)
- [Air Pollutants results in increased abundance of [Acrolein co-treated with methacrylaldehyde co-treated with alpha-pinene co-treated with Ozone]] which results in increased oxidation of DYNC1I2 mRNA (PMID 32699268)
- [Acrolein co-treated with methacrylaldehyde co-treated with alpha-pinene co-treated with Ozone] results in increased oxidation of DYNC1LI1 mRNA (PMID 32699268)
- [Air Pollutants results in increased abundance of [Acrolein co-treated with methacrylaldehyde co-treated with alpha-pinene co-treated with Ozone]] which results in increased oxidation of DYNC1LI1 mRNA (PMID 32699268)
- [Acrolein co-treated with methacrylaldehyde co-treated with alpha-pinene co-treated with Ozone] results in increased oxidation of DYNC1LI2 mRNA (PMID 32699268)
- [Air Pollutants results in increased abundance of [Acrolein co-treated with methacrylaldehyde co-treated with alpha-pinene co-treated with Ozone]] which results in increased oxidation of DYNC1LI2 mRNA (PMID 32699268)
- [Acrolein co-treated with methacrylaldehyde co-treated with Ozone] results in increased expression of DYNC2H1 mRNA (PMID 32845096)
- [Acrolein co-treated with methacrylaldehyde co-treated with alpha-pinene co-treated with Ozone] results in increased oxidation of E2F3 mRNA (PMID 32699268)
- [Air Pollutants results in increased abundance of [Acrolein co-treated with methacrylaldehyde co-treated with alpha-pinene co-treated with Ozone]] which results in increased oxidation of E2F3 mRNA (PMID 32699268)
- [Acrolein co-treated with methacrylaldehyde co-treated with alpha-pinene co-treated with Ozone] results in increased oxidation of E2F6 mRNA (PMID 32699268)
- [Air Pollutants results in increased abundance of [Acrolein co-treated with methacrylaldehyde co-treated with alpha-pinene co-treated with Ozone]] which results in increased oxidation of E2F6 mRNA (PMID 32699268)
- [Acrolein co-treated with methacrylaldehyde co-treated with alpha-pinene co-treated with Ozone] results in increased oxidation of E2F7 mRNA (PMID 32699268)
- [Air Pollutants results in increased abundance of [Acrolein co-treated with methacrylaldehyde co-treated with alpha-pinene co-treated with Ozone]] which results in increased oxidation of E2F7 mRNA (PMID 32699268)
- [Acrolein co-treated with methacrylaldehyde co-treated with alpha-pinene co-treated with Ozone] results in decreased expression of and results in increased oxidation of EARS2 mRNA (PMID 32699268)
- [Acrolein co-treated with methacrylaldehyde co-treated with Ozone] results in decreased expression of EARS2 mRNA (PMID 32845096)
- [Air Pollutants results in increased abundance of [Acrolein co-treated with methacrylaldehyde co-treated with alpha-pinene co-treated with Ozone]] which results in decreased expression of and results in increased oxidation of EARS2 mRNA (PMID 32699268)
- [Acrolein co-treated with methacrylaldehyde co-treated with alpha-pinene co-treated with Ozone] results in increased expression of ECD mRNA (PMID 32699268)
- [Acrolein co-treated with methacrylaldehyde co-treated with Ozone] results in increased expression of ECD mRNA (PMID 32845096)
- [Air Pollutants results in increased abundance of [Acrolein co-treated with methacrylaldehyde co-treated with alpha-pinene co-treated with Ozone]] which results in increased expression of ECD mRNA (PMID 32699268)
- [Acrolein co-treated with methacrylaldehyde co-treated with alpha-pinene co-treated with Ozone] results in decreased expression of ECH1 mRNA (PMID 32699268)
- [Air Pollutants results in increased abundance of [Acrolein co-treated with methacrylaldehyde co-treated with alpha-pinene co-treated with Ozone]] which results in decreased expression of ECH1 mRNA (PMID 32699268)
- [Acrolein co-treated with methacrylaldehyde co-treated with alpha-pinene co-treated with Ozone] results in increased oxidation of ECHDC1 mRNA (PMID 32699268)
- [Air Pollutants results in increased abundance of [Acrolein co-treated with methacrylaldehyde co-treated with alpha-pinene co-treated with Ozone]] which results in increased oxidation of ECHDC1 mRNA (PMID 32699268)
- [Acrolein co-treated with methacrylaldehyde co-treated with alpha-pinene co-treated with Ozone] results in decreased expression of ECPAS mRNA (PMID 32699268)
- [Air Pollutants results in increased abundance of [Acrolein co-treated with methacrylaldehyde co-treated with alpha-pinene co-treated with Ozone]] which results in decreased expression of ECPAS mRNA (PMID 32699268)
- [Acrolein co-treated with methacrylaldehyde co-treated with alpha-pinene co-treated with Ozone] results in increased expression of ECT2 mRNA (PMID 32699268)
- [Acrolein co-treated with methacrylaldehyde co-treated with Ozone] results in increased expression of ECT2 mRNA (PMID 32845096)
- [Air Pollutants results in increased abundance of [Acrolein co-treated with methacrylaldehyde co-treated with alpha-pinene co-treated with Ozone]] which results in increased expression of ECT2 mRNA (PMID 32699268)
- cesium chloride inhibits the reaction [Acrolein results in increased expression of EDN1 protein] (PMID 22928487)
- Rotenone inhibits the reaction [Acrolein results in increased expression of EDN1 protein] (PMID 22928487)
- [Acrolein co-treated with methacrylaldehyde co-treated with alpha-pinene co-treated with Ozone] results in increased oxidation of EDNRA mRNA (PMID 32699268)
- [Air Pollutants results in increased abundance of [Acrolein co-treated with methacrylaldehyde co-treated with alpha-pinene co-treated with Ozone]] which results in increased oxidation of EDNRA mRNA (PMID 32699268)
- [Acrolein co-treated with methacrylaldehyde co-treated with alpha-pinene co-treated with Ozone] results in increased expression of EDRF1 mRNA (PMID 32699268)
- [Air Pollutants results in increased abundance of [Acrolein co-treated with methacrylaldehyde co-treated with alpha-pinene co-treated with Ozone]] which results in increased expression of EDRF1 mRNA (PMID 32699268)
- [Acrolein co-treated with methacrylaldehyde co-treated with alpha-pinene co-treated with Ozone] results in decreased expression of EEF1A1 mRNA (PMID 32699268)
- [Air Pollutants results in increased abundance of [Acrolein co-treated with methacrylaldehyde co-treated with alpha-pinene co-treated with Ozone]] which results in decreased expression of EEF1A1 mRNA (PMID 32699268)
- [Acrolein co-treated with methacrylaldehyde co-treated with Ozone] results in increased oxidation of EEF1B2 mRNA (PMID 32845096)
- [Acrolein co-treated with methacrylaldehyde co-treated with alpha-pinene co-treated with Ozone] results in increased oxidation of EEF1D mRNA (PMID 32699268)
- [Acrolein co-treated with methacrylaldehyde co-treated with Ozone] results in increased oxidation of EEF1D mRNA (PMID 32845096)
- [Air Pollutants results in increased abundance of [Acrolein co-treated with methacrylaldehyde co-treated with alpha-pinene co-treated with Ozone]] which results in increased oxidation of EEF1D mRNA (PMID 32699268)
- [Acrolein co-treated with methacrylaldehyde co-treated with alpha-pinene co-treated with Ozone] results in increased oxidation of EFEMP1 mRNA (PMID 32699268)
- [Acrolein co-treated with methacrylaldehyde co-treated with Ozone] results in increased oxidation of EFEMP1 mRNA (PMID 32845096)
- [Air Pollutants results in increased abundance of [Acrolein co-treated with methacrylaldehyde co-treated with alpha-pinene co-treated with Ozone]] which results in increased oxidation of EFEMP1 mRNA (PMID 32699268)
- [Acrolein co-treated with methacrylaldehyde co-treated with alpha-pinene co-treated with Ozone] affects the expression of EFHC1 mRNA (PMID 32699268)
- [Air Pollutants results in increased abundance of [Acrolein co-treated with methacrylaldehyde co-treated with alpha-pinene co-treated with Ozone]] which affects the expression of EFHC1 mRNA (PMID 32699268)
- [Acrolein co-treated with methacrylaldehyde co-treated with alpha-pinene co-treated with Ozone] results in increased oxidation of EFL1 mRNA (PMID 32699268)
- [Air Pollutants results in increased abundance of [Acrolein co-treated with methacrylaldehyde co-treated with alpha-pinene co-treated with Ozone]] which results in increased oxidation of EFL1 mRNA (PMID 32699268)
- [Acrolein co-treated with methacrylaldehyde co-treated with alpha-pinene co-treated with Ozone] results in increased oxidation of EFTUD2 mRNA (PMID 32699268)
- [Air Pollutants results in increased abundance of [Acrolein co-treated with methacrylaldehyde co-treated with alpha-pinene co-treated with Ozone]] which results in increased oxidation of EFTUD2 mRNA (PMID 32699268)
- [Acrolein co-treated with methacrylaldehyde co-treated with alpha-pinene co-treated with Ozone] results in increased expression of EGFR mRNA (PMID 32699268)
- [Air Pollutants results in increased abundance of [Acrolein co-treated with methacrylaldehyde co-treated with alpha-pinene co-treated with Ozone]] which results in increased expression of EGFR mRNA (PMID 32699268)
- EGFR protein affects the reaction [Acrolein results in increased expression of MUC5AC mRNA] (PMID 15531749)
- RTKI cpd inhibits the reaction [Acrolein results in increased phosphorylation of EGFR protein] (PMID 15531749)
- [Acrolein co-treated with methacrylaldehyde co-treated with alpha-pinene co-treated with Ozone] results in decreased expression of and results in increased oxidation of EHBP1 mRNA (PMID 32699268)
- [Acrolein co-treated with methacrylaldehyde co-treated with Ozone] results in increased oxidation of EHBP1 mRNA (PMID 32845096)
- [Air Pollutants results in increased abundance of [Acrolein co-treated with methacrylaldehyde co-treated with alpha-pinene co-treated with Ozone]] which results in decreased expression of and results in increased oxidation of EHBP1 mRNA (PMID 32699268)
- [Acrolein co-treated with methacrylaldehyde co-treated with Ozone] results in increased oxidation of EHD1 mRNA (PMID 32845096)
- [Acrolein co-treated with methacrylaldehyde co-treated with alpha-pinene co-treated with Ozone] results in increased oxidation of EHHADH mRNA (PMID 32699268)
- [Air Pollutants results in increased abundance of [Acrolein co-treated with methacrylaldehyde co-treated with alpha-pinene co-treated with Ozone]] which results in increased oxidation of EHHADH mRNA (PMID 32699268)
- [Acrolein co-treated with methacrylaldehyde co-treated with alpha-pinene co-treated with Ozone] results in increased oxidation of EHMT1 mRNA (PMID 32699268)
- [Air Pollutants results in increased abundance of [Acrolein co-treated with methacrylaldehyde co-treated with alpha-pinene co-treated with Ozone]] which results in increased oxidation of EHMT1 mRNA (PMID 32699268)
- [Acrolein co-treated with methacrylaldehyde co-treated with alpha-pinene co-treated with Ozone] results in increased oxidation of EI24 mRNA (PMID 32699268)
- [Air Pollutants results in increased abundance of [Acrolein co-treated with methacrylaldehyde co-treated with alpha-pinene co-treated with Ozone]] which results in increased oxidation of EI24 mRNA (PMID 32699268)
- [Acrolein co-treated with methacrylaldehyde co-treated with alpha-pinene co-treated with Ozone] results in decreased expression of EIF1 mRNA (PMID 32699268)
- [Air Pollutants results in increased abundance of [Acrolein co-treated with methacrylaldehyde co-treated with alpha-pinene co-treated with Ozone]] which results in decreased expression of EIF1 mRNA (PMID 32699268)
- [Acrolein co-treated with methacrylaldehyde co-treated with alpha-pinene co-treated with Ozone] results in increased oxidation of EIF2B5 mRNA (PMID 32699268)
- [Air Pollutants results in increased abundance of [Acrolein co-treated with methacrylaldehyde co-treated with alpha-pinene co-treated with Ozone]] which results in increased oxidation of EIF2B5 mRNA (PMID 32699268)
- [Acrolein co-treated with methacrylaldehyde co-treated with alpha-pinene co-treated with Ozone] results in increased oxidation of EIF2D mRNA (PMID 32699268)
- [Acrolein co-treated with methacrylaldehyde co-treated with Ozone] results in increased oxidation of EIF2D mRNA (PMID 32845096)
- [Air Pollutants results in increased abundance of [Acrolein co-treated with methacrylaldehyde co-treated with alpha-pinene co-treated with Ozone]] which results in increased oxidation of EIF2D mRNA (PMID 32699268)
- [Acrolein co-treated with methacrylaldehyde co-treated with alpha-pinene co-treated with Ozone] results in increased oxidation of EIF3C mRNA (PMID 32699268)
- [Air Pollutants results in increased abundance of [Acrolein co-treated with methacrylaldehyde co-treated with alpha-pinene co-treated with Ozone]] which results in increased oxidation of EIF3C mRNA (PMID 32699268)
- [Acrolein co-treated with methacrylaldehyde co-treated with alpha-pinene co-treated with Ozone] affects the expression of and affects the oxidation of EIF4A1 mRNA (PMID 32699268)
- [Air Pollutants results in increased abundance of [Acrolein co-treated with methacrylaldehyde co-treated with alpha-pinene co-treated with Ozone]] which affects the expression of and affects the oxidation of EIF4A1 mRNA (PMID 32699268)
- [Acrolein co-treated with methacrylaldehyde co-treated with alpha-pinene co-treated with Ozone] results in decreased expression of and results in increased oxidation of EIF4A2 mRNA (PMID 32699268)
- [Air Pollutants results in increased abundance of [Acrolein co-treated with methacrylaldehyde co-treated with alpha-pinene co-treated with Ozone]] which results in decreased expression of and results in increased oxidation of EIF4A2 mRNA (PMID 32699268)
- [Acrolein co-treated with methacrylaldehyde co-treated with alpha-pinene co-treated with Ozone] results in increased oxidation of EIF4EBP1 mRNA (PMID 32699268)
- [Air Pollutants results in increased abundance of [Acrolein co-treated with methacrylaldehyde co-treated with alpha-pinene co-treated with Ozone]] which results in increased oxidation of EIF4EBP1 mRNA (PMID 32699268)
- [Acrolein co-treated with methacrylaldehyde co-treated with alpha-pinene co-treated with Ozone] results in decreased expression of and results in increased oxidation of EIF4G1 mRNA (PMID 32699268)
- [Air Pollutants results in increased abundance of [Acrolein co-treated with methacrylaldehyde co-treated with alpha-pinene co-treated with Ozone]] which results in decreased expression of and results in increased oxidation of EIF4G1 mRNA (PMID 32699268)
- [Acrolein co-treated with methacrylaldehyde co-treated with alpha-pinene co-treated with Ozone] results in decreased expression of EIF4G2 mRNA (PMID 32699268)
- [Acrolein co-treated with methacrylaldehyde co-treated with Ozone] results in increased oxidation of EIF4G2 mRNA (PMID 32845096)
- [Air Pollutants results in increased abundance of [Acrolein co-treated with methacrylaldehyde co-treated with alpha-pinene co-treated with Ozone]] which results in decreased expression of EIF4G2 mRNA (PMID 32699268)
- [Acrolein co-treated with methacrylaldehyde co-treated with alpha-pinene co-treated with Ozone] results in increased oxidation of EIF5B mRNA (PMID 32699268)
- [Air Pollutants results in increased abundance of [Acrolein co-treated with methacrylaldehyde co-treated with alpha-pinene co-treated with Ozone]] which results in increased oxidation of EIF5B mRNA (PMID 32699268)
- [Acrolein co-treated with methacrylaldehyde co-treated with alpha-pinene co-treated with Ozone] results in increased oxidation of EIPR1 mRNA (PMID 32699268)
- [Air Pollutants results in increased abundance of [Acrolein co-treated with methacrylaldehyde co-treated with alpha-pinene co-treated with Ozone]] which results in increased oxidation of EIPR1 mRNA (PMID 32699268)
- [Acrolein co-treated with methacrylaldehyde co-treated with alpha-pinene co-treated with Ozone] results in increased oxidation of ELAC2 mRNA (PMID 32699268)
- [Air Pollutants results in increased abundance of [Acrolein co-treated with methacrylaldehyde co-treated with alpha-pinene co-treated with Ozone]] which results in increased oxidation of ELAC2 mRNA (PMID 32699268)
- [Acrolein co-treated with methacrylaldehyde co-treated with alpha-pinene co-treated with Ozone] results in increased expression of and results in increased oxidation of ELF2 mRNA (PMID 32699268)
- [Air Pollutants results in increased abundance of [Acrolein co-treated with methacrylaldehyde co-treated with alpha-pinene co-treated with Ozone]] which results in increased expression of and results in increased oxidation of ELF2 mRNA (PMID 32699268)
- [Acrolein co-treated with methacrylaldehyde co-treated with alpha-pinene co-treated with Ozone] results in increased expression of ELOC mRNA (PMID 32699268)
- [Air Pollutants results in increased abundance of [Acrolein co-treated with methacrylaldehyde co-treated with alpha-pinene co-treated with Ozone]] which results in increased expression of ELOC mRNA (PMID 32699268)
- [Acrolein co-treated with methacrylaldehyde co-treated with alpha-pinene co-treated with Ozone] results in increased expression of ELOVL1 mRNA (PMID 32699268)
- [Air Pollutants results in increased abundance of [Acrolein co-treated with methacrylaldehyde co-treated with alpha-pinene co-treated with Ozone]] which results in increased expression of ELOVL1 mRNA (PMID 32699268)
- [Acrolein co-treated with methacrylaldehyde co-treated with alpha-pinene co-treated with Ozone] results in increased oxidation of ELP3 mRNA (PMID 32699268)
- [Acrolein co-treated with methacrylaldehyde co-treated with Ozone] results in increased oxidation of ELP3 mRNA (PMID 32845096)
- [Air Pollutants results in increased abundance of [Acrolein co-treated with methacrylaldehyde co-treated with alpha-pinene co-treated with Ozone]] which results in increased oxidation of ELP3 mRNA (PMID 32699268)
- [Acrolein co-treated with methacrylaldehyde co-treated with alpha-pinene co-treated with Ozone] results in increased expression of ELP4 mRNA (PMID 32699268)
- [Air Pollutants results in increased abundance of [Acrolein co-treated with methacrylaldehyde co-treated with alpha-pinene co-treated with Ozone]] which results in increased expression of ELP4 mRNA (PMID 32699268)
- [Acrolein co-treated with methacrylaldehyde co-treated with alpha-pinene co-treated with Ozone] results in increased expression of and results in increased oxidation of ELP5 mRNA (PMID 32699268)
- [Air Pollutants results in increased abundance of [Acrolein co-treated with methacrylaldehyde co-treated with alpha-pinene co-treated with Ozone]] which results in increased expression of and results in increased oxidation of ELP5 mRNA (PMID 32699268)
- [Acrolein co-treated with methacrylaldehyde co-treated with alpha-pinene co-treated with Ozone] results in decreased expression of EML1 mRNA (PMID 32699268)
- [Acrolein co-treated with methacrylaldehyde co-treated with Ozone] results in decreased expression of EML1 mRNA (PMID 32845096)
- [Air Pollutants results in increased abundance of [Acrolein co-treated with methacrylaldehyde co-treated with alpha-pinene co-treated with Ozone]] which results in decreased expression of EML1 mRNA (PMID 32699268)
- [Acrolein co-treated with methacrylaldehyde co-treated with alpha-pinene co-treated with Ozone] results in decreased expression of ENC1 mRNA (PMID 32699268)
- [Air Pollutants results in increased abundance of [Acrolein co-treated with methacrylaldehyde co-treated with alpha-pinene co-treated with Ozone]] which results in decreased expression of ENC1 mRNA (PMID 32699268)
- [Acrolein co-treated with methacrylaldehyde co-treated with alpha-pinene co-treated with Ozone] affects the expression of ENOSF1 mRNA (PMID 32699268)
- [Acrolein co-treated with methacrylaldehyde co-treated with Ozone] results in increased expression of ENOSF1 mRNA (PMID 32845096)
- [Air Pollutants results in increased abundance of [Acrolein co-treated with methacrylaldehyde co-treated with alpha-pinene co-treated with Ozone]] which affects the expression of ENOSF1 mRNA (PMID 32699268)
- [Acrolein co-treated with methacrylaldehyde co-treated with alpha-pinene co-treated with Ozone] results in increased expression of EOGT mRNA (PMID 32699268)
- [Air Pollutants results in increased abundance of [Acrolein co-treated with methacrylaldehyde co-treated with alpha-pinene co-treated with Ozone]] which results in increased expression of EOGT mRNA (PMID 32699268)
- [Acrolein co-treated with methacrylaldehyde co-treated with alpha-pinene co-treated with Ozone] results in increased expression of EP400 mRNA (PMID 32699268)
- [Acrolein co-treated with methacrylaldehyde co-treated with Ozone] results in increased expression of EP400 mRNA (PMID 32845096)
- [Air Pollutants results in increased abundance of [Acrolein co-treated with methacrylaldehyde co-treated with alpha-pinene co-treated with Ozone]] which results in increased expression of EP400 mRNA (PMID 32699268)
- [Acrolein co-treated with methacrylaldehyde co-treated with alpha-pinene co-treated with Ozone] results in increased expression of EPB41L1 mRNA (PMID 32699268)
- [Air Pollutants results in increased abundance of [Acrolein co-treated with methacrylaldehyde co-treated with alpha-pinene co-treated with Ozone]] which results in increased expression of EPB41L1 mRNA (PMID 32699268)
- [Acrolein co-treated with methacrylaldehyde co-treated with alpha-pinene co-treated with Ozone] results in increased oxidation of EPPK1 mRNA (PMID 32699268)
- [Air Pollutants results in increased abundance of [Acrolein co-treated with methacrylaldehyde co-treated with alpha-pinene co-treated with Ozone]] which results in increased oxidation of EPPK1 mRNA (PMID 32699268)
- [Acrolein co-treated with methacrylaldehyde co-treated with alpha-pinene co-treated with Ozone] affects the expression of and affects the oxidation of EPS15L1 mRNA (PMID 32699268)
- [Air Pollutants results in increased abundance of [Acrolein co-treated with methacrylaldehyde co-treated with alpha-pinene co-treated with Ozone]] which affects the expression of and affects the oxidation of EPS15L1 mRNA (PMID 32699268)
- [Acrolein co-treated with methacrylaldehyde co-treated with alpha-pinene co-treated with Ozone] results in decreased expression of and results in increased oxidation of EPS8 mRNA (PMID 32699268)
- [Air Pollutants results in increased abundance of [Acrolein co-treated with methacrylaldehyde co-treated with alpha-pinene co-treated with Ozone]] which results in decreased expression of and results in increased oxidation of EPS8 mRNA (PMID 32699268)
- [Acrolein co-treated with methacrylaldehyde co-treated with alpha-pinene co-treated with Ozone] results in increased oxidation of EPS8L1 mRNA (PMID 32699268)
- [Air Pollutants results in increased abundance of [Acrolein co-treated with methacrylaldehyde co-treated with alpha-pinene co-treated with Ozone]] which results in increased oxidation of EPS8L1 mRNA (PMID 32699268)
- [Acrolein co-treated with methacrylaldehyde co-treated with alpha-pinene co-treated with Ozone] results in increased oxidation of EPS8L2 mRNA (PMID 32699268)
- [Air Pollutants results in increased abundance of [Acrolein co-treated with methacrylaldehyde co-treated with alpha-pinene co-treated with Ozone]] which results in increased oxidation of EPS8L2 mRNA (PMID 32699268)
- [Acrolein co-treated with methacrylaldehyde co-treated with alpha-pinene co-treated with Ozone] results in increased oxidation of ERBB2 mRNA (PMID 32699268)
- [Air Pollutants results in increased abundance of [Acrolein co-treated with methacrylaldehyde co-treated with alpha-pinene co-treated with Ozone]] which results in increased oxidation of ERBB2 mRNA (PMID 32699268)
- [Acrolein co-treated with methacrylaldehyde co-treated with alpha-pinene co-treated with Ozone] results in decreased expression of ERC1 mRNA (PMID 32699268)
- [Air Pollutants results in increased abundance of [Acrolein co-treated with methacrylaldehyde co-treated with alpha-pinene co-treated with Ozone]] which results in decreased expression of ERC1 mRNA (PMID 32699268)
- [Acrolein co-treated with methacrylaldehyde co-treated with alpha-pinene co-treated with Ozone] results in increased oxidation of ERCC1 mRNA (PMID 32699268)
- [Air Pollutants results in increased abundance of [Acrolein co-treated with methacrylaldehyde co-treated with alpha-pinene co-treated with Ozone]] which results in increased oxidation of ERCC1 mRNA (PMID 32699268)
- [Acrolein co-treated with methacrylaldehyde co-treated with alpha-pinene co-treated with Ozone] results in increased expression of ERCC2 mRNA (PMID 32699268)
- [Air Pollutants results in increased abundance of [Acrolein co-treated with methacrylaldehyde co-treated with alpha-pinene co-treated with Ozone]] which results in increased expression of ERCC2 mRNA (PMID 32699268)
- [Acrolein co-treated with methacrylaldehyde co-treated with alpha-pinene co-treated with Ozone] results in increased oxidation of ERCC6 mRNA (PMID 32699268)
- [Air Pollutants results in increased abundance of [Acrolein co-treated with methacrylaldehyde co-treated with alpha-pinene co-treated with Ozone]] which results in increased oxidation of ERCC6 mRNA (PMID 32699268)
- [Acrolein co-treated with methacrylaldehyde co-treated with alpha-pinene co-treated with Ozone] results in decreased expression of EREG mRNA (PMID 32699268)
- [Air Pollutants results in increased abundance of [Acrolein co-treated with methacrylaldehyde co-treated with alpha-pinene co-treated with Ozone]] which results in decreased expression of EREG mRNA (PMID 32699268)
- [Acrolein co-treated with methacrylaldehyde co-treated with alpha-pinene co-treated with Ozone] results in increased oxidation of ERLEC1 mRNA (PMID 32699268)
- [Air Pollutants results in increased abundance of [Acrolein co-treated with methacrylaldehyde co-treated with alpha-pinene co-treated with Ozone]] which results in increased oxidation of ERLEC1 mRNA (PMID 32699268)
- [Acrolein co-treated with methacrylaldehyde co-treated with alpha-pinene co-treated with Ozone] results in increased oxidation of ESYT2 mRNA (PMID 32699268)
- [Air Pollutants results in increased abundance of [Acrolein co-treated with methacrylaldehyde co-treated with alpha-pinene co-treated with Ozone]] which results in increased oxidation of ESYT2 mRNA (PMID 32699268)
- [Acrolein co-treated with methacrylaldehyde co-treated with alpha-pinene co-treated with Ozone] results in increased expression of ETFA mRNA (PMID 32699268)
- [Air Pollutants results in increased abundance of [Acrolein co-treated with methacrylaldehyde co-treated with alpha-pinene co-treated with Ozone]] which results in increased expression of ETFA mRNA (PMID 32699268)
- [Acrolein co-treated with methacrylaldehyde co-treated with Ozone] results in increased expression of ETS2 mRNA (PMID 32845096)
- [Acrolein co-treated with methacrylaldehyde co-treated with alpha-pinene co-treated with Ozone] results in increased expression of ETV1 mRNA (PMID 32699268)
- [Air Pollutants results in increased abundance of [Acrolein co-treated with methacrylaldehyde co-treated with alpha-pinene co-treated with Ozone]] which results in increased expression of ETV1 mRNA (PMID 32699268)
- [Acrolein co-treated with methacrylaldehyde co-treated with alpha-pinene co-treated with Ozone] results in increased oxidation of EVPL mRNA (PMID 32699268)
- [Air Pollutants results in increased abundance of [Acrolein co-treated with methacrylaldehyde co-treated with alpha-pinene co-treated with Ozone]] which results in increased oxidation of EVPL mRNA (PMID 32699268)
